superpathway of adenosylcobalamin salvage from cobinamide II

Organisms with evidence: Halobacterium sp. NRC-1, Methanopyrus kandleri AV19, Methanosarcina mazei Go1, Methanothermobacter thermautotrophicus Delta H, Rhodobacter sphaeroides 2.4.1
Source: MetaCyc
The source copy stores no step order; order and directions below are inferred from shared metabolites.

Identifier: PWY-6269
Pathway class: Adenosylcobalamin Salvage from Cobinamide
Sub-pathways: adenosylcobalamin biosynthesis from adenosylcobinamide-GDP I; adenosylcobinamide-GDP salvage from cobinamide II
Expected taxonomic range: Archaea; Bacteria
Key reactions: adenosylcobinamide hydrolase; adenosylcobinamide hydrolase; cobalamin 5'-phosphate synthase
References: PMID 14351147, 18808385, 8770581, 14645280, 12486068, 14990804, 16740929, 16547066

Summary:
De novo synthesis of cobamides requires a great deal of genetic information, which is only found in some prokaryotes. Many bacterial species do not have the full genetic information required for de novo biosynthesis of coenzyme B12, but can synthesize cobalamin when supplied with cobinamide, a stable cobamide that is not a true intermediate of the de novo pathway [PMID 14351147, 8770581].

In order to process cobinamide to coenzyme B12, it has to be converted into a real intermediate of the pathway. In most bacteria this is done by the attachment of the upper ligand 5'-deoxyadenosine to yield adenosylcobinamide, followed by phosphorylation to yield adenosyl-cobinamide phosphate, an intermediate of the de novo biosynthetic pathway (see adenosylcobalamin salvage from cobinamide I).

Archaebacteria utilze a different salvage pathway, where adenosylcobinamide is first converted to adenosylcobyrate by EC 3.5.1.90, adenosylcobinamide hydrolase (CbiZ). Adenosylcobyrate is then converted to adenosyl-cobinamide phosphate by the action of EC 6.3.1.10, adenosylcobinamide-phosphate synthase (CbiB) [PMID 14990804].

Archaea possess several enzymes that are non-orthologous replacements for the bacterial genes. For example, the archaeal cobZ catalyzes the same reaction as the bacterial cobC [PMID 16547066], and the archaeal cobY replaces the bacterial cobP and cobU [PMID 12486068]. Some archaea carry the cbiS gene, which encodes a fusion of the genes cbiZ and cobZ [PMID 16740929].

There are many bacterial species that carry the genes of the archaeal salvage pathway. It is believed that the origin of the genes is archaeal, and that the bacterial genes were acquired by horizontal gene transfer [PMID 18808385]

Reaction steps:
1. cob(II)inamide + a [corrinoid adenosyltransferase] => [corrinoid adenosyltranferase]-cob(II)inamide (RXN-19342)
   enzyme: corrinoid adenosyltransferase CobA [Salmonella enterica], encoded by cobA (STM1718)
   enzyme: corrinoid adenosyltransferase CobA [Methanosarcina mazei], encoded by cobA (Q8PSE1)
   follows step 3
2. a [reduced flavoprotein] + 2 [corrinoid adenosyltranferase]-cob(II)inamide => an [oxidized flavoprotein] + 2 H+ + 2 [corrinoid adenosyltranferase]-cob(I)inamide (RXN-19338; spontaneous)
   enzyme: Corrinoid adenosyltransferase CobA [Salmonella enterica], encoded by cobA (STM1718)
   enzyme: enzyme [Methanosarcina mazei], encoded by cobA (Q8PSE1)
3. 2 ATP + 2 [corrinoid adenosyltranferase]-cob(I)inamide + 2 H+ => 2 adenosylcobinamide + 2 triphosphate + 2 [corrinoid adenosyltransferase] (RXN-19343)
   enzyme: corrinoid adenosyltransferase CobA [Salmonella enterica], encoded by cobA (STM1718)
   enzyme: corrinoid adenosyltransferase CobA [Methanosarcina mazei], encoded by cobA (Q8PSE1)
4. adenosylcobinamide + H2O => (R)-1-aminopropan-2-ol + adenosylcobyrate (EC 3.5.1.90; R346-RXN)
   enzyme: adenosylcobinamide amidohydrolase [Methanosarcina mazei], encoded by cbiZ (MM_0173)
   enzyme: adenosylcobinamide hydrolase [Methanopyrus kandleri], encoded by cbiS (Q8TUT1)
5. ATP + adenosylcobyrate + (R)-1-amino-2-propanol O-2-phosphate => ADP + adenosyl-cobinamide phosphate + phosphate + H+ (EC 6.3.1.10; RXN-6261)
   enzyme: adenosylcobinamide-phosphate synthase [Salmonella enterica], encoded by cbiB (STM2034); located in inner membrane (sensu Gram-negative Bacteria)
   enzyme: adenosylcobinamide-phosphate synthase [Halobacterium sp. NRC-1], encoded by cbiB (B0R5X4)
   enzyme: adenosylcobinamide-phosphate synthase [Pseudomonas denitrificans], encoded by cobD (P21634); activated by Mg2+ (allosteric)
6. H+ + adenosyl-cobinamide phosphate + GTP => adenosylcobinamide-GDP + diphosphate (EC 2.7.7.62; COBINPGUANYLYLTRANS-RXN)
   enzyme: GTP:adenosylcobinamide-phosphate guanylyltransferase [Salmonella enterica], encoded by cobU (STM2018)
   enzyme: adenosylcobinamide-phosphate guanylyltransferase [Halobacterium sp. NRC-1], encoded by cobY (B0R5X6)
   enzyme: cobinamide phosphate guanylyltransferase [Pseudomonas denitrificans], encoded by cobP (P29931)
7. β-nicotinate D-ribonucleotide + 5,6-dimethylbenzimidazole => α-ribazole 5'-phosphate + nicotinate + H+ (EC 2.4.2.21; DMBPPRIBOSYLTRANS-RXN)
   enzyme: nicotinate-nucleotide--dimethylbenzimidazole phosphoribosyltransferase [Pseudomonas denitrificans], encoded by cobT (P29935)
   enzyme: nicotinate-nucleotide--dimethylbenzimidazole phosphoribosyltransferase [Salmonella enterica], encoded by cobT (STM2016)
   enzyme: nicotinate D-ribonucleotide:5,6-dimethylbenzimidazole phospho-D-ribosyltransferase [Sporomusa ovata], encoded by arsB (F6MZ56) + arsA (F6MZ55)
8. adenosylcobinamide-GDP + α-ribazole 5'-phosphate => adenosylcobalamin 5'-phosphate + GMP + H+ (EC 2.7.8.26; COBALAMIN5PSYN-RXN)
   enzyme: adenosylcobalamin synthase [Methanothermobacter thermautotrophicus], encoded by cobS (MTH_1112); located in plasma membrane
   enzyme: adenosyl-cobalamin-5'-phosphate synthase [Pseudomonas denitrificans], encoded by cobV (P29936); cofactors: Mg2+
   enzyme: cobalamin 5'-phosphate synthase [Escherichia coli], encoded by cobS (b1992); located in inner membrane (sensu Gram-negative Bacteria)
   enzyme: adenosylcobinamide-GDP:α-ribazole-5-phosphate ribazoletransferase [Salmonella enterica], encoded by cobS (STM2017); located in inner membrane (sensu Gram-negative Bacteria)
   follows step 6
9. adenosylcobalamin 5'-phosphate + H2O => adenosylcobalamin + phosphate (EC 3.1.3.73; RXN-8770)
   enzyme: α-ribazole-5'-phosphate phosphatase [Methanosarcina mazei], encoded by cobZ (Q8PVB3)
   enzyme: adenosylcobalamine-5'-phosphate phosphatase [Salmonella enterica], encoded by cobC (STM0643)
   enzyme: adenosylcobalamin 5'-phosphate phosphatase [Methanopyrus kandleri], encoded by cbiS (Q8TUT1)
   enzyme: adenosylcobalamin 5'-phosphate phosphatase [Escherichia coli], encoded by cobC (b0638); located in cytosol

Genes (15): cobA, cbiZ, cbiS, cbiB, cobD, cobU, cobY, cobP, cobT, arsB, arsA, cobS, cobV, cobZ, cobC
